A KEGG ortholog group

[Reactions catalysed]
* Tabtoxin + H2O <=> Tabtoxinine-beta-lactam + L-Threonine (R10891)

[Pathways]
* Monobactam biosynthesis (map00261)
* Biosynthesis of secondary metabolites (map01110)

Name of this ortholog: putative tabtoxin peptidase
KEGG ortholog K19111
Symbol: tabP
EC: 3.4.-.-

[References]
* Wencewicz TA and Walsh CT. Pseudomonas syringae self-protection from tabtoxinine-beta-lactam by ligase TblF and acetylase Ttr. Biochemistry 51:7712-25 (2012) doi:10.1021/bi3011384
